# Glycerol-3-phosphate dehydrogenase [NAD+], cytoplasmic (gene GPD1, UniProt Q5EA88, BMDBP00931) (part 31 of 47)

Organism: Bos taurus

## Pathways
De Novo Triacylglycerol Biosynthesis TG(18:3(9Z,12Z,15Z)/20:0/22:5(7Z,10Z,13Z,16Z,19Z)) (SMP0075871); De Novo Triacylglycerol Biosynthesis TG(18:3(9Z,12Z,15Z)/20:0/22:6(4Z,7Z,10Z,13Z,16Z,19Z)) (SMP0075872); De Novo Triacylglycerol Biosynthesis TG(18:3(9Z,12Z,15Z)/20:0/24:0) (SMP0075873); De Novo Triacylglycerol Biosynthesis TG(18:3(9Z,12Z,15Z)/20:0/24:1(15Z)) (SMP0075874); De Novo Triacylglycerol Biosynthesis TG(18:3(9Z,12Z,15Z)/20:1(11Z)/20:1(11Z)) (SMP0075875); De Novo Triacylglycerol Biosynthesis TG(18:3(9Z,12Z,15Z)/20:1(11Z)/20:2(11Z,14Z)) (SMP0075876); De Novo Triacylglycerol Biosynthesis TG(18:3(9Z,12Z,15Z)/20:1(11Z)/20:3(5Z,8Z,11Z)) (SMP0075877); De Novo Triacylglycerol Biosynthesis TG(18:3(9Z,12Z,15Z)/20:1(11Z)/20:3(8Z,11Z,14Z)) (SMP0075878); De Novo Triacylglycerol Biosynthesis TG(18:3(9Z,12Z,15Z)/20:1(11Z)/20:4(5Z,8Z,11Z,14Z)) (SMP0075879); De Novo Triacylglycerol Biosynthesis TG(18:3(9Z,12Z,15Z)/20:1(11Z)/20:4(8Z,11Z,14Z,17Z)) (SMP0075880); De Novo Triacylglycerol Biosynthesis TG(18:3(9Z,12Z,15Z)/20:1(11Z)/20:5(5Z,8Z,11Z,14Z,17Z)) (SMP0075881); De Novo Triacylglycerol Biosynthesis TG(18:3(9Z,12Z,15Z)/20:1(11Z)/22:0) (SMP0075882); De Novo Triacylglycerol Biosynthesis TG(18:3(9Z,12Z,15Z)/20:1(11Z)/22:1(13Z)) (SMP0075883); De Novo Triacylglycerol Biosynthesis TG(18:3(9Z,12Z,15Z)/20:1(11Z)/22:2(13Z,16Z)) (SMP0075884); De Novo Triacylglycerol Biosynthesis TG(18:3(9Z,12Z,15Z)/20:1(11Z)/22:4(7Z,10Z,13Z,16Z)) (SMP0075885); De Novo Triacylglycerol Biosynthesis TG(18:3(9Z,12Z,15Z)/20:1(11Z)/22:5(4Z,7Z,10Z,13Z,16Z)) (SMP0075886); De Novo Triacylglycerol Biosynthesis TG(18:3(9Z,12Z,15Z)/20:1(11Z)/22:5(7Z,10Z,13Z,16Z,19Z)) (SMP0075887); De Novo Triacylglycerol Biosynthesis TG(18:3(9Z,12Z,15Z)/20:1(11Z)/22:6(4Z,7Z,10Z,13Z,16Z,19Z)) (SMP0075888); De Novo Triacylglycerol Biosynthesis TG(18:3(9Z,12Z,15Z)/20:1(11Z)/24:0) (SMP0075889); De Novo Triacylglycerol Biosynthesis TG(18:3(9Z,12Z,15Z)/20:1(11Z)/24:1(15Z)) (SMP0075890); De Novo Triacylglycerol Biosynthesis TG(18:3(9Z,12Z,15Z)/20:2(11Z,14Z)/20:2(11Z,14Z)) (SMP0075891); De Novo Triacylglycerol Biosynthesis TG(18:3(9Z,12Z,15Z)/20:2(11Z,14Z)/20:3(5Z,8Z,11Z)) (SMP0075892); De Novo Triacylglycerol Biosynthesis TG(18:3(9Z,12Z,15Z)/20:2(11Z,14Z)/20:3(8Z,11Z,14Z)) (SMP0075893); De Novo Triacylglycerol Biosynthesis TG(18:3(9Z,12Z,15Z)/20:2(11Z,14Z)/20:4(5Z,8Z,11Z,14Z)) (SMP0075894); De Novo Triacylglycerol Biosynthesis TG(18:3(9Z,12Z,15Z)/20:2(11Z,14Z)/20:4(8Z,11Z,14Z,17Z)) (SMP0075895); De Novo Triacylglycerol Biosynthesis TG(18:3(9Z,12Z,15Z)/20:2(11Z,14Z)/20:5(5Z,8Z,11Z,14Z,17Z)) (SMP0075896); De Novo Triacylglycerol Biosynthesis TG(18:3(9Z,12Z,15Z)/20:2(11Z,14Z)/22:0) (SMP0075897); De Novo Triacylglycerol Biosynthesis TG(18:3(9Z,12Z,15Z)/20:2(11Z,14Z)/22:1(13Z)) (SMP0075898); De Novo Triacylglycerol Biosynthesis TG(18:3(9Z,12Z,15Z)/20:2(11Z,14Z)/22:2(13Z,16Z)) (SMP0075899); De Novo Triacylglycerol Biosynthesis TG(18:3(9Z,12Z,15Z)/20:2(11Z,14Z)/22:4(7Z,10Z,13Z,16Z)) (SMP0075900); De Novo Triacylglycerol Biosynthesis TG(18:3(9Z,12Z,15Z)/20:2(11Z,14Z)/22:5(4Z,7Z,10Z,13Z,16Z)) (SMP0075901); De Novo Triacylglycerol Biosynthesis TG(18:3(9Z,12Z,15Z)/20:2(11Z,14Z)/22:5(7Z,10Z,13Z,16Z,19Z)) (SMP0075902); De Novo Triacylglycerol Biosynthesis TG(18:3(9Z,12Z,15Z)/20:2(11Z,14Z)/22:6(4Z,7Z,10Z,13Z,16Z,19Z)) (SMP0075903); De Novo Triacylglycerol Biosynthesis TG(18:3(9Z,12Z,15Z)/20:2(11Z,14Z)/24:0) (SMP0075904); De Novo Triacylglycerol Biosynthesis TG(18:3(9Z,12Z,15Z)/20:2(11Z,14Z)/24:1(15Z)) (SMP0075905); De Novo Triacylglycerol Biosynthesis TG(18:3(9Z,12Z,15Z)/20:3(5Z,8Z,11Z)/20:3(5Z,8Z,11Z)) (SMP0075906); De Novo Triacylglycerol Biosynthesis TG(18:3(9Z,12Z,15Z)/20:3(5Z,8Z,11Z)/20:3(8Z,11Z,14Z)) (SMP0075907); De Novo Triacylglycerol Biosynthesis TG(18:3(9Z,12Z,15Z)/20:3(5Z,8Z,11Z)/20:4(5Z,8Z,11Z,14Z)) (SMP0075908); De Novo Triacylglycerol Biosynthesis TG(18:3(9Z,12Z,15Z)/20:3(5Z,8Z,11Z)/20:4(8Z,11Z,14Z,17Z)) (SMP0075909); De Novo Triacylglycerol Biosynthesis TG(18:3(9Z,12Z,15Z)/20:3(5Z,8Z,11Z)/20:5(5Z,8Z,11Z,14Z,17Z)) (SMP0075910); De Novo Triacylglycerol Biosynthesis TG(18:3(9Z,12Z,15Z)/20:3(5Z,8Z,11Z)/22:0) (SMP0075911); De Novo Triacylglycerol Biosynthesis TG(18:3(9Z,12Z,15Z)/20:3(5Z,8Z,11Z)/22:1(13Z)) (SMP0075912); De Novo Triacylglycerol Biosynthesis TG(18:3(9Z,12Z,15Z)/20:3(5Z,8Z,11Z)/22:2(13Z,16Z)) (SMP0075913); De Novo Triacylglycerol Biosynthesis TG(18:3(9Z,12Z,15Z)/20:3(5Z,8Z,11Z)/22:4(7Z,10Z,13Z,16Z)) (SMP0075914); De Novo Triacylglycerol Biosynthesis TG(18:3(9Z,12Z,15Z)/20:3(5Z,8Z,11Z)/22:5(4Z,7Z,10Z,13Z,16Z)) (SMP0075915); De Novo Triacylglycerol Biosynthesis TG(18:3(9Z,12Z,15Z)/20:3(5Z,8Z,11Z)/22:5(7Z,10Z,13Z,16Z,19Z)) (SMP0075916); De Novo Triacylglycerol Biosynthesis TG(18:3(9Z,12Z,15Z)/20:3(5Z,8Z,11Z)/22:6(4Z,7Z,10Z,13Z,16Z,19Z)) (SMP0075917); De Novo Triacylglycerol Biosynthesis TG(18:3(9Z,12Z,15Z)/20:3(5Z,8Z,11Z)/24:0) (SMP0075918); De Novo Triacylglycerol Biosynthesis TG(18:3(9Z,12Z,15Z)/20:3(5Z,8Z,11Z)/24:1(15Z)) (SMP0075919); De Novo Triacylglycerol Biosynthesis TG(18:3(9Z,12Z,15Z)/20:3(8Z,11Z,14Z)/20:3(8Z,11Z,14Z)) (SMP0075920); De Novo Triacylglycerol Biosynthesis TG(18:3(9Z,12Z,15Z)/20:3(8Z,11Z,14Z)/20:4(5Z,8Z,11Z,14Z)) (SMP0075921); De Novo Triacylglycerol Biosynthesis TG(18:3(9Z,12Z,15Z)/20:3(8Z,11Z,14Z)/20:4(8Z,11Z,14Z,17Z)) (SMP0075922); De Novo Triacylglycerol Biosynthesis TG(18:3(9Z,12Z,15Z)/20:3(8Z,11Z,14Z)/20:5(5Z,8Z,11Z,14Z,17Z)) (SMP0075923); De Novo Triacylglycerol Biosynthesis TG(18:3(9Z,12Z,15Z)/20:3(8Z,11Z,14Z)/22:0) (SMP0075924); De Novo Triacylglycerol Biosynthesis TG(18:3(9Z,12Z,15Z)/20:3(8Z,11Z,14Z)/22:1(13Z)) (SMP0075925); De Novo Triacylglycerol Biosynthesis TG(18:3(9Z,12Z,15Z)/20:3(8Z,11Z,14Z)/22:2(13Z,16Z)) (SMP0075926); De Novo Triacylglycerol Biosynthesis TG(18:3(9Z,12Z,15Z)/20:3(8Z,11Z,14Z)/22:4(7Z,10Z,13Z,16Z)) (SMP0075927); De Novo Triacylglycerol Biosynthesis TG(18:3(9Z,12Z,15Z)/20:3(8Z,11Z,14Z)/22:5(4Z,7Z,10Z,13Z,16Z)) (SMP0075928); De Novo Triacylglycerol Biosynthesis TG(18:3(9Z,12Z,15Z)/20:3(8Z,11Z,14Z)/22:5(7Z,10Z,13Z,16Z,19Z)) (SMP0075929); De Novo Triacylglycerol Biosynthesis TG(18:3(9Z,12Z,15Z)/20:3(8Z,11Z,14Z)/22:6(4Z,7Z,10Z,13Z,16Z,19Z)) (SMP0075930); De Novo Triacylglycerol Biosynthesis TG(18:3(9Z,12Z,15Z)/20:3(8Z,11Z,14Z)/24:0) (SMP0075931); De Novo Triacylglycerol Biosynthesis TG(18:3(9Z,12Z,15Z)/20:3(8Z,11Z,14Z)/24:1(15Z)) (SMP0075932); De Novo Triacylglycerol Biosynthesis TG(18:3(9Z,12Z,15Z)/20:4(5Z,8Z,11Z,14Z)/20:4(5Z,8Z,11Z,14Z)) (SMP0075933); De Novo Triacylglycerol Biosynthesis TG(18:3(9Z,12Z,15Z)/20:4(5Z,8Z,11Z,14Z)/20:4(8Z,11Z,14Z,17Z)) (SMP0075934); De Novo Triacylglycerol Biosynthesis TG(18:3(9Z,12Z,15Z)/20:4(5Z,8Z,11Z,14Z)/20:5(5Z,8Z,11Z,14Z,17Z)) (SMP0075935); De Novo Triacylglycerol Biosynthesis TG(18:3(9Z,12Z,15Z)/20:4(5Z,8Z,11Z,14Z)/22:0) (SMP0075936); De Novo Triacylglycerol Biosynthesis TG(18:3(9Z,12Z,15Z)/20:4(5Z,8Z,11Z,14Z)/22:1(13Z)) (SMP0075937); De Novo Triacylglycerol Biosynthesis TG(18:3(9Z,12Z,15Z)/20:4(5Z,8Z,11Z,14Z)/22:2(13Z,16Z)) (SMP0075938); De Novo Triacylglycerol Biosynthesis TG(18:3(9Z,12Z,15Z)/20:4(5Z,8Z,11Z,14Z)/22:4(7Z,10Z,13Z,16Z)) (SMP0075939); De Novo Triacylglycerol Biosynthesis TG(18:3(9Z,12Z,15Z)/20:4(5Z,8Z,11Z,14Z)/22:5(4Z,7Z,10Z,13Z,16Z)) (SMP0075940); De Novo Triacylglycerol Biosynthesis TG(18:3(9Z,12Z,15Z)/20:4(5Z,8Z,11Z,14Z)/22:5(7Z,10Z,13Z,16Z,19Z)) (SMP0075941); De Novo Triacylglycerol Biosynthesis TG(18:3(9Z,12Z,15Z)/20:4(5Z,8Z,11Z,14Z)/22:6(4Z,7Z,10Z,13Z,16Z,19Z)) (SMP0075942); De Novo Triacylglycerol Biosynthesis TG(18:3(9Z,12Z,15Z)/20:4(5Z,8Z,11Z,14Z)/24:0) (SMP0075943); De Novo Triacylglycerol Biosynthesis TG(18:3(9Z,12Z,15Z)/20:4(5Z,8Z,11Z,14Z)/24:1(15Z)) (SMP0075944); De Novo Triacylglycerol Biosynthesis TG(18:3(9Z,12Z,15Z)/20:4(8Z,11Z,14Z,17Z)/20:4(8Z,11Z,14Z,17Z)) (SMP0075945); De Novo Triacylglycerol Biosynthesis TG(18:3(9Z,12Z,15Z)/20:4(8Z,11Z,14Z,17Z)/20:5(5Z,8Z,11Z,14Z,17Z)) (SMP0075946); De Novo Triacylglycerol Biosynthesis TG(18:3(9Z,12Z,15Z)/20:4(8Z,11Z,14Z,17Z)/22:0) (SMP0075947); De Novo Triacylglycerol Biosynthesis TG(18:3(9Z,12Z,15Z)/20:4(8Z,11Z,14Z,17Z)/22:1(13Z)) (SMP0075948); De Novo Triacylglycerol Biosynthesis TG(18:3(9Z,12Z,15Z)/20:4(8Z,11Z,14Z,17Z)/22:2(13Z,16Z)) (SMP0075949); De Novo Triacylglycerol Biosynthesis TG(18:3(9Z,12Z,15Z)/20:4(8Z,11Z,14Z,17Z)/22:4(7Z,10Z,13Z,16Z)) (SMP0075950); De Novo Triacylglycerol Biosynthesis TG(18:3(9Z,12Z,15Z)/20:4(8Z,11Z,14Z,17Z)/22:5(4Z,7Z,10Z,13Z,16Z)) (SMP0075951); De Novo Triacylglycerol Biosynthesis TG(18:3(9Z,12Z,15Z)/20:4(8Z,11Z,14Z,17Z)/22:5(7Z,10Z,13Z,16Z,19Z)) (SMP0075952); De Novo Triacylglycerol Biosynthesis TG(18:3(9Z,12Z,15Z)/20:4(8Z,11Z,14Z,17Z)/22:6(4Z,7Z,10Z,13Z,16Z,19Z)) (SMP0075953); De Novo Triacylglycerol Biosynthesis TG(18:3(9Z,12Z,15Z)/20:4(8Z,11Z,14Z,17Z)/24:0) (SMP0075954); De Novo Triacylglycerol Biosynthesis TG(18:3(9Z,12Z,15Z)/20:4(8Z,11Z,14Z,17Z)/24:1(15Z)) (SMP0075955); De Novo Triacylglycerol Biosynthesis TG(18:3(9Z,12Z,15Z)/20:5(5Z,8Z,11Z,14Z,17Z)/20:5(5Z,8Z,11Z,14Z,17Z)) (SMP0075956); De Novo Triacylglycerol Biosynthesis TG(18:3(9Z,12Z,15Z)/20:5(5Z,8Z,11Z,14Z,17Z)/22:0) (SMP0075957); De Novo Triacylglycerol Biosynthesis TG(18:3(9Z,12Z,15Z)/20:5(5Z,8Z,11Z,14Z,17Z)/22:1(13Z)) (SMP0075958); De Novo Triacylglycerol Biosynthesis TG(18:3(9Z,12Z,15Z)/20:5(5Z,8Z,11Z,14Z,17Z)/22:2(13Z,16Z)) (SMP0075959); De Novo Triacylglycerol Biosynthesis TG(18:3(9Z,12Z,15Z)/20:5(5Z,8Z,11Z,14Z,17Z)/22:4(7Z,10Z,13Z,16Z)) (SMP0075960); De Novo Triacylglycerol Biosynthesis TG(18:3(9Z,12Z,15Z)/20:5(5Z,8Z,11Z,14Z,17Z)/22:5(4Z,7Z,10Z,13Z,16Z)) (SMP0075961); De Novo Triacylglycerol Biosynthesis TG(18:3(9Z,12Z,15Z)/20:5(5Z,8Z,11Z,14Z,17Z)/22:5(7Z,10Z,13Z,16Z,19Z)) (SMP0075962); De Novo Triacylglycerol Biosynthesis TG(18:3(9Z,12Z,15Z)/20:5(5Z,8Z,11Z,14Z,17Z)/22:6(4Z,7Z,10Z,13Z,16Z,19Z)) (SMP0075963); De Novo Triacylglycerol Biosynthesis TG(18:3(9Z,12Z,15Z)/20:5(5Z,8Z,11Z,14Z,17Z)/24:0) (SMP0075964); De Novo Triacylglycerol Biosynthesis TG(18:3(9Z,12Z,15Z)/20:5(5Z,8Z,11Z,14Z,17Z)/24:1(15Z)) (SMP0075965); De Novo Triacylglycerol Biosynthesis TG(18:3(9Z,12Z,15Z)/22:0/22:0) (SMP0075966); De Novo Triacylglycerol Biosynthesis TG(18:3(9Z,12Z,15Z)/22:0/22:1(13Z)) (SMP0075967); De Novo Triacylglycerol Biosynthesis TG(18:3(9Z,12Z,15Z)/22:0/22:2(13Z,16Z)) (SMP0075968); De Novo Triacylglycerol Biosynthesis TG(18:3(9Z,12Z,15Z)/22:0/22:4(7Z,10Z,13Z,16Z)) (SMP0075969); De Novo Triacylglycerol Biosynthesis TG(18:3(9Z,12Z,15Z)/22:0/22:5(4Z,7Z,10Z,13Z,16Z)) (SMP0075970); De Novo Triacylglycerol Biosynthesis TG(18:3(9Z,12Z,15Z)/22:0/22:5(7Z,10Z,13Z,16Z,19Z)) (SMP0075971); De Novo Triacylglycerol Biosynthesis TG(18:3(9Z,12Z,15Z)/22:0/22:6(4Z,7Z,10Z,13Z,16Z,19Z)) (SMP0075972); De Novo Triacylglycerol Biosynthesis TG(18:3(9Z,12Z,15Z)/22:0/24:0) (SMP0075973); De Novo Triacylglycerol Biosynthesis TG(18:3(9Z,12Z,15Z)/22:0/24:1(15Z)) (SMP0075974); De Novo Triacylglycerol Biosynthesis TG(18:3(9Z,12Z,15Z)/22:1(13Z)/22:1(13Z)) (SMP0075975); De Novo Triacylglycerol Biosynthesis TG(18:3(9Z,12Z,15Z)/22:1(13Z)/22:2(13Z,16Z)) (SMP0075976); De Novo Triacylglycerol Biosynthesis TG(18:3(9Z,12Z,15Z)/22:1(13Z)/22:4(7Z,10Z,13Z,16Z)) (SMP0075977); De Novo Triacylglycerol Biosynthesis TG(18:3(9Z,12Z,15Z)/22:1(13Z)/22:5(4Z,7Z,10Z,13Z,16Z)) (SMP0075978); De Novo Triacylglycerol Biosynthesis TG(18:3(9Z,12Z,15Z)/22:1(13Z)/22:5(7Z,10Z,13Z,16Z,19Z)) (SMP0075979); De Novo Triacylglycerol Biosynthesis TG(18:3(9Z,12Z,15Z)/22:1(13Z)/22:6(4Z,7Z,10Z,13Z,16Z,19Z)) (SMP0075980); De Novo Triacylglycerol Biosynthesis TG(18:3(9Z,12Z,15Z)/22:1(13Z)/24:0) (SMP0075981); De Novo Triacylglycerol Biosynthesis TG(18:3(9Z,12Z,15Z)/22:1(13Z)/24:1(15Z)) (SMP0075982); De Novo Triacylglycerol Biosynthesis TG(18:3(9Z,12Z,15Z)/22:2(13Z,16Z)/22:2(13Z,16Z)) (SMP0075983); De Novo Triacylglycerol Biosynthesis TG(18:3(9Z,12Z,15Z)/22:2(13Z,16Z)/22:4(7Z,10Z,13Z,16Z)) (SMP0075984); De Novo Triacylglycerol Biosynthesis TG(18:3(9Z,12Z,15Z)/22:2(13Z,16Z)/22:5(4Z,7Z,10Z,13Z,16Z)) (SMP0075985); De Novo Triacylglycerol Biosynthesis TG(18:3(9Z,12Z,15Z)/22:2(13Z,16Z)/22:5(7Z,10Z,13Z,16Z,19Z)) (SMP0075986); De Novo Triacylglycerol Biosynthesis TG(18:3(9Z,12Z,15Z)/22:2(13Z,16Z)/22:6(4Z,7Z,10Z,13Z,16Z,19Z)) (SMP0075987); De Novo Triacylglycerol Biosynthesis TG(18:3(9Z,12Z,15Z)/22:2(13Z,16Z)/24:0) (SMP0075988); De Novo Triacylglycerol Biosynthesis TG(18:3(9Z,12Z,15Z)/22:2(13Z,16Z)/24:1(15Z)) (SMP0075989); De Novo Triacylglycerol Biosynthesis TG(18:3(9Z,12Z,15Z)/22:4(7Z,10Z,13Z,16Z)/22:4(7Z,10Z,13Z,16Z)) (SMP0075990); De Novo Triacylglycerol Biosynthesis TG(18:3(9Z,12Z,15Z)/22:4(7Z,10Z,13Z,16Z)/22:5(4Z,7Z,10Z,13Z,16Z)) (SMP0075991); De Novo Triacylglycerol Biosynthesis TG(18:3(9Z,12Z,15Z)/22:4(7Z,10Z,13Z,16Z)/22:5(7Z,10Z,13Z,16Z,19Z)) (SMP0075992); De Novo Triacylglycerol Biosynthesis TG(18:3(9Z,12Z,15Z)/22:4(7Z,10Z,13Z,16Z)/22:6(4Z,7Z,10Z,13Z,16Z,19Z)) (SMP0075993); De Novo Triacylglycerol Biosynthesis TG(18:3(9Z,12Z,15Z)/22:4(7Z,10Z,13Z,16Z)/24:0) (SMP0075994); De Novo Triacylglycerol Biosynthesis TG(18:3(9Z,12Z,15Z)/22:4(7Z,10Z,13Z,16Z)/24:1(15Z)) (SMP0075995); De Novo Triacylglycerol Biosynthesis TG(18:3(9Z,12Z,15Z)/22:5(4Z,7Z,10Z,13Z,16Z)/22:5(4Z,7Z,10Z,13Z,16Z)) (SMP0075996); De Novo Triacylglycerol Biosynthesis TG(18:3(9Z,12Z,15Z)/22:5(4Z,7Z,10Z,13Z,16Z)/22:5(7Z,10Z,13Z,16Z,19Z)) (SMP0075997); De Novo Triacylglycerol Biosynthesis TG(18:3(9Z,12Z,15Z)/22:5(4Z,7Z,10Z,13Z,16Z)/22:6(4Z,7Z,10Z,13Z,16Z,19Z)) (SMP0075998); De Novo Triacylglycerol Biosynthesis TG(18:3(9Z,12Z,15Z)/22:5(4Z,7Z,10Z,13Z,16Z)/24:0) (SMP0075999); De Novo Triacylglycerol Biosynthesis TG(18:3(9Z,12Z,15Z)/22:5(4Z,7Z,10Z,13Z,16Z)/24:1(15Z)) (SMP0076000); De Novo Triacylglycerol Biosynthesis TG(18:3(9Z,12Z,15Z)/22:5(7Z,10Z,13Z,16Z,19Z)/22:5(7Z,10Z,13Z,16Z,19Z)) (SMP0076001); De Novo Triacylglycerol Biosynthesis TG(18:3(9Z,12Z,15Z)/22:5(7Z,10Z,13Z,16Z,19Z)/22:6(4Z,7Z,10Z,13Z,16Z,19Z)) (SMP0076002); De Novo Triacylglycerol Biosynthesis TG(18:3(9Z,12Z,15Z)/22:5(7Z,10Z,13Z,16Z,19Z)/24:0) (SMP0076003); De Novo Triacylglycerol Biosynthesis TG(18:3(9Z,12Z,15Z)/22:5(7Z,10Z,13Z,16Z,19Z)/24:1(15Z)) (SMP0076004); De Novo Triacylglycerol Biosynthesis TG(18:3(9Z,12Z,15Z)/22:6(4Z,7Z,10Z,13Z,16Z,19Z)/22:6(4Z,7Z,10Z,13Z,16Z,19Z)) (SMP0076005); De Novo Triacylglycerol Biosynthesis TG(18:3(9Z,12Z,15Z)/22:6(4Z,7Z,10Z,13Z,16Z,19Z)/24:0) (SMP0076006); De Novo Triacylglycerol Biosynthesis TG(18:3(9Z,12Z,15Z)/22:6(4Z,7Z,10Z,13Z,16Z,19Z)/24:1(15Z)) (SMP0076007); De Novo Triacylglycerol Biosynthesis TG(18:3(9Z,12Z,15Z)/24:0/24:0) (SMP0076008); De Novo Triacylglycerol Biosynthesis TG(18:3(9Z,12Z,15Z)/24:0/24:1(15Z)) (SMP0076009); De Novo Triacylglycerol Biosynthesis TG(18:3(9Z,12Z,15Z)/24:1(15Z)/24:1(15Z)) (SMP0076010); De Novo Triacylglycerol Biosynthesis TG(18:4(6Z,9Z,12Z,15Z)/18:4(6Z,9Z,12Z,15Z)/18:4(6Z,9Z,12Z,15Z)) (SMP0076011); De Novo Triacylglycerol Biosynthesis TG(18:4(6Z,9Z,12Z,15Z)/18:4(6Z,9Z,12Z,15Z)/20:0) (SMP0076012); De Novo Triacylglycerol Biosynthesis TG(18:4(6Z,9Z,12Z,15Z)/18:4(6Z,9Z,12Z,15Z)/20:1(11Z)) (SMP0076013); De Novo Triacylglycerol Biosynthesis TG(18:4(6Z,9Z,12Z,15Z)/18:4(6Z,9Z,12Z,15Z)/20:2(11Z,14Z)) (SMP0076014); De Novo Triacylglycerol Biosynthesis TG(18:4(6Z,9Z,12Z,15Z)/18:4(6Z,9Z,12Z,15Z)/20:3(5Z,8Z,11Z)) (SMP0076015); De Novo Triacylglycerol Biosynthesis TG(18:4(6Z,9Z,12Z,15Z)/18:4(6Z,9Z,12Z,15Z)/20:3(8Z,11Z,14Z)) (SMP0076016); De Novo Triacylglycerol Biosynthesis TG(18:4(6Z,9Z,12Z,15Z)/18:4(6Z,9Z,12Z,15Z)/20:4(5Z,8Z,11Z,14Z)) (SMP0076017); De Novo Triacylglycerol Biosynthesis TG(18:4(6Z,9Z,12Z,15Z)/18:4(6Z,9Z,12Z,15Z)/20:4(8Z,11Z,14Z,17Z)) (SMP0076018); De Novo Triacylglycerol Biosynthesis TG(18:4(6Z,9Z,12Z,15Z)/18:4(6Z,9Z,12Z,15Z)/20:5(5Z,8Z,11Z,14Z,17Z)) (SMP0076019); De Novo Triacylglycerol Biosynthesis TG(18:4(6Z,9Z,12Z,15Z)/18:4(6Z,9Z,12Z,15Z)/22:0) (SMP0076020); De Novo Triacylglycerol Biosynthesis TG(18:4(6Z,9Z,12Z,15Z)/18:4(6Z,9Z,12Z,15Z)/22:1(13Z)) (SMP0076021); De Novo Triacylglycerol Biosynthesis TG(18:4(6Z,9Z,12Z,15Z)/18:4(6Z,9Z,12Z,15Z)/22:2(13Z,16Z)) (SMP0076022); De Novo Triacylglycerol Biosynthesis TG(18:4(6Z,9Z,12Z,15Z)/18:4(6Z,9Z,12Z,15Z)/22:4(7Z,10Z,13Z,16Z)) (SMP0076023); De Novo Triacylglycerol Biosynthesis TG(18:4(6Z,9Z,12Z,15Z)/18:4(6Z,9Z,12Z,15Z)/22:5(4Z,7Z,10Z,13Z,16Z)) (SMP0076024); De Novo Triacylglycerol Biosynthesis TG(18:4(6Z,9Z,12Z,15Z)/18:4(6Z,9Z,12Z,15Z)/22:5(7Z,10Z,13Z,16Z,19Z)) (SMP0076025); De Novo Triacylglycerol Biosynthesis TG(18:4(6Z,9Z,12Z,15Z)/18:4(6Z,9Z,12Z,15Z)/22:6(4Z,7Z,10Z,13Z,16Z,19Z)) (SMP0076026); De Novo Triacylglycerol Biosynthesis TG(18:4(6Z,9Z,12Z,15Z)/18:4(6Z,9Z,12Z,15Z)/24:0) (SMP0076027); De Novo Triacylglycerol Biosynthesis TG(18:4(6Z,9Z,12Z,15Z)/18:4(6Z,9Z,12Z,15Z)/24:1(15Z)) (SMP0076028); De Novo Triacylglycerol Biosynthesis TG(18:4(6Z,9Z,12Z,15Z)/20:0/20:0) (SMP0076029); De Novo Triacylglycerol Biosynthesis TG(18:4(6Z,9Z,12Z,15Z)/20:0/20:1(11Z)) (SMP0076030); De Novo Triacylglycerol Biosynthesis TG(18:4(6Z,9Z,12Z,15Z)/20:0/20:2(11Z,14Z)) (SMP0076031); De Novo Triacylglycerol Biosynthesis TG(18:4(6Z,9Z,12Z,15Z)/20:0/20:3(5Z,8Z,11Z)) (SMP0076032); De Novo Triacylglycerol Biosynthesis TG(18:4(6Z,9Z,12Z,15Z)/20:0/20:3(8Z,11Z,14Z)) (SMP0076033); De Novo Triacylglycerol Biosynthesis TG(18:4(6Z,9Z,12Z,15Z)/20:0/20:4(5Z,8Z,11Z,14Z)) (SMP0076034); De Novo Triacylglycerol Biosynthesis TG(18:4(6Z,9Z,12Z,15Z)/20:0/20:4(8Z,11Z,14Z,17Z)) (SMP0076035); De Novo Triacylglycerol Biosynthesis TG(18:4(6Z,9Z,12Z,15Z)/20:0/20:5(5Z,8Z,11Z,14Z,17Z)) (SMP0076036); De Novo Triacylglycerol Biosynthesis TG(18:4(6Z,9Z,12Z,15Z)/20:0/22:0) (SMP0076037); De Novo Triacylglycerol Biosynthesis TG(18:4(6Z,9Z,12Z,15Z)/20:0/22:1(13Z)) (SMP0076038); De Novo Triacylglycerol Biosynthesis TG(18:4(6Z,9Z,12Z,15Z)/20:0/22:2(13Z,16Z)) (SMP0076039); De Novo Triacylglycerol Biosynthesis TG(18:4(6Z,9Z,12Z,15Z)/20:0/22:4(7Z,10Z,13Z,16Z)) (SMP0076040); De Novo Triacylglycerol Biosynthesis TG(18:4(6Z,9Z,12Z,15Z)/20:0/22:5(4Z,7Z,10Z,13Z,16Z)) (SMP0076041); De Novo Triacylglycerol Biosynthesis TG(18:4(6Z,9Z,12Z,15Z)/20:0/22:5(7Z,10Z,13Z,16Z,19Z)) (SMP0076042); De Novo Triacylglycerol Biosynthesis TG(18:4(6Z,9Z,12Z,15Z)/20:0/22:6(4Z,7Z,10Z,13Z,16Z,19Z)) (SMP0076043); De Novo Triacylglycerol Biosynthesis TG(18:4(6Z,9Z,12Z,15Z)/20:0/24:0) (SMP0076044); De Novo Triacylglycerol Biosynthesis TG(18:4(6Z,9Z,12Z,15Z)/20:0/24:1(15Z)) (SMP0076045); De Novo Triacylglycerol Biosynthesis TG(18:4(6Z,9Z,12Z,15Z)/20:1(11Z)/20:1(11Z)) (SMP0076046); De Novo Triacylglycerol Biosynthesis TG(18:4(6Z,9Z,12Z,15Z)/20:1(11Z)/20:2(11Z,14Z)) (SMP0076047); De Novo Triacylglycerol Biosynthesis TG(18:4(6Z,9Z,12Z,15Z)/20:1(11Z)/20:3(5Z,8Z,11Z)) (SMP0076048); De Novo Triacylglycerol Biosynthesis TG(18:4(6Z,9Z,12Z,15Z)/20:1(11Z)/20:3(8Z,11Z,14Z)) (SMP0076049); De Novo Triacylglycerol Biosynthesis TG(18:4(6Z,9Z,12Z,15Z)/20:1(11Z)/20:4(5Z,8Z,11Z,14Z)) (SMP0076050); De Novo Triacylglycerol Biosynthesis TG(18:4(6Z,9Z,12Z,15Z)/20:1(11Z)/20:4(8Z,11Z,14Z,17Z)) (SMP0076051); De Novo Triacylglycerol Biosynthesis TG(18:4(6Z,9Z,12Z,15Z)/20:1(11Z)/20:5(5Z,8Z,11Z,14Z,17Z)) (SMP0076052); De Novo Triacylglycerol Biosynthesis TG(18:4(6Z,9Z,12Z,15Z)/20:1(11Z)/22:0) (SMP0076053); De Novo Triacylglycerol Biosynthesis TG(18:4(6Z,9Z,12Z,15Z)/20:1(11Z)/22:1(13Z)) (SMP0076054); De Novo Triacylglycerol Biosynthesis TG(18:4(6Z,9Z,12Z,15Z)/20:1(11Z)/22:2(13Z,16Z)) (SMP0076055); De Novo Triacylglycerol Biosynthesis TG(18:4(6Z,9Z,12Z,15Z)/20:1(11Z)/22:4(7Z,10Z,13Z,16Z)) (SMP0076056); De Novo Triacylglycerol Biosynthesis TG(18:4(6Z,9Z,12Z,15Z)/20:1(11Z)/22:5(4Z,7Z,10Z,13Z,16Z)) (SMP0076057); De Novo Triacylglycerol Biosynthesis TG(18:4(6Z,9Z,12Z,15Z)/20:1(11Z)/22:5(7Z,10Z,13Z,16Z,19Z)) (SMP0076058); De Novo Triacylglycerol Biosynthesis TG(18:4(6Z,9Z,12Z,15Z)/20:1(11Z)/22:6(4Z,7Z,10Z,13Z,16Z,19Z)) (SMP0076059); De Novo Triacylglycerol Biosynthesis TG(18:4(6Z,9Z,12Z,15Z)/20:1(11Z)/24:0) (SMP0076060); De Novo Triacylglycerol Biosynthesis TG(18:4(6Z,9Z,12Z,15Z)/20:1(11Z)/24:1(15Z)) (SMP0076061); De Novo Triacylglycerol Biosynthesis TG(18:4(6Z,9Z,12Z,15Z)/20:2(11Z,14Z)/20:2(11Z,14Z)) (SMP0076062); De Novo Triacylglycerol Biosynthesis TG(18:4(6Z,9Z,12Z,15Z)/20:2(11Z,14Z)/20:3(5Z,8Z,11Z)) (SMP0076063); De Novo Triacylglycerol Biosynthesis TG(18:4(6Z,9Z,12Z,15Z)/20:2(11Z,14Z)/20:3(8Z,11Z,14Z)) (SMP0076064); De Novo Triacylglycerol Biosynthesis TG(18:4(6Z,9Z,12Z,15Z)/20:2(11Z,14Z)/20:4(5Z,8Z,11Z,14Z)) (SMP0076065); De Novo Triacylglycerol Biosynthesis TG(18:4(6Z,9Z,12Z,15Z)/20:2(11Z,14Z)/20:4(8Z,11Z,14Z,17Z)) (SMP0076066); De Novo Triacylglycerol Biosynthesis TG(18:4(6Z,9Z,12Z,15Z)/20:2(11Z,14Z)/20:5(5Z,8Z,11Z,14Z,17Z)) (SMP0076067); De Novo Triacylglycerol Biosynthesis TG(18:4(6Z,9Z,12Z,15Z)/20:2(11Z,14Z)/22:0) (SMP0076068); De Novo Triacylglycerol Biosynthesis TG(18:4(6Z,9Z,12Z,15Z)/20:2(11Z,14Z)/22:1(13Z)) (SMP0076069); De Novo Triacylglycerol Biosynthesis TG(18:4(6Z,9Z,12Z,15Z)/20:2(11Z,14Z)/22:2(13Z,16Z)) (SMP0076070)